# Genome polyprotein (UniProt Q99D35, HMDBP14298)

Organism: Dengue virus 3 China/80-2/1980
EC: 3.4.21.91, 3.6.1.15, 3.6.4.13, 2.1.1.56, 2.1.1.57, 2.7.7.48
Specific function: Plays a role in virus budding by binding to the cell membrane and gathering the viral RNA into a nucleocapsid that forms the core of a mature virus particle. During virus entry, may induce genome penetration into the host cytoplasm after hemifusion induced by the surface proteins. Can migrate to the cell nucleus where it modulates host functions. Overcomes the anti-viral effects of host EXOC1 by sequestering and degrading the latter through the proteasome degradation pathway.Inhibits RNA silencing by interfering with host Dicer.Prevents premature fusion activity of envelope proteins in trans-Golgi by binding to envelope protein E at pH6.0. After virion release in extracellular space, gets dissociated from E dimers.Acts as a chaperone for envelope protein E during intracellular virion assembly by masking and inactivating envelope protein E fusion peptide. prM is the only viral peptide matured by host furin in the trans-Golgi network probably to avoid catastrophic activation of the viral fusion activity in acidic Golgi compartment prior to virion release. prM-E cleavage is inefficient, and many virions are only partially matured. These uncleaved prM would play a role in immune evasion.May play a role in virus budding. Exerts cytotoxic effects by activating a mitochondrial apoptotic pathway through M ectodomain. May display a viroporin activity.Binds to host cell surface receptor and mediates fusion between viral and cellular membranes. Envelope protein is synthesized in the endoplasmic reticulum in the form of heterodimer with protein prM. They play a role in virion budding in the ER, and the newly formed immature particle is covered with 60 spikes composed of heterodimer between precursor prM and envelope protein E. The virion is transported to the Golgi apparatus where the low pH causes dissociation of PrM-E heterodimers and formation of E homodimers. prM-E cleavage is inefficient, and many virions are only partially matured. These uncleaved prM would play a role in immune evasion.Involved in immune evasion, pathogenesis and viral replication. Once cleaved off the polyprotein, is targeted to three destinations: the viral replication cycle, the plasma membrane and the extracellular compartment. Essential for viral replication. Required for formation of the replication complex and recruitment of other non-structural proteins to the ER-derived membrane structures. Excreted as a hexameric lipoparticle that plays a role against host immune response. Antagonizing the complement function. Binds to the host macrophages and dendritic cells. Inhibits signal transduction originating from Toll-like receptor 3 (TLR3).Disrupts the host endothelial glycocalyx layer of host pulmonary microvascular endothelial cells, inducing degradation of sialic acid and shedding of heparan sulfate proteoglycans. NS1 induces expression of sialidases, heparanase, and activates cathepsin L, which activates heparanase via enzymatic cleavage. These effects are probably linked to the endothelial hyperpermeability observed in severe dengue disease.Component of the viral RNA replication complex that functions in virion assembly and antagonizes the host immune response.Required cofactor for the serine protease function of NS3. May have membrane-destabilizing activity and form viroporins (By similarity).Displays three enzymatic activities: serine protease, NTPase and RNA helicase. NS3 serine protease, in association with NS2B, performs its autocleavage and cleaves the polyprotein at dibasic sites in the cytoplasm: C-prM, NS2A-NS2B, NS2B-NS3, NS3-NS4A, NS4A-2K and NS4B-NS5. NS3 RNA helicase binds RNA and unwinds dsRNA in the 3' to 5' direction.Regulates the ATPase activity of the NS3 helicase activity. NS4A allows NS3 helicase to conserve energy during unwinding. Plays a role in the inhibition of the host innate immune response. Interacts with host MAVS and thereby prevents the interaction between DDX58 and MAVS. In turn, IFN-beta production is impaired. Interacts with host AUP1 which mediates induction of lipophagy in host cells and facilitates production of virus progeny particles (By similarity).Functions as a signal peptide for NS4B and is required for the interferon antagonism activity of the latter.Induces the formation of ER-derived membrane vesicles where the viral replication takes place. Inhibits interferon (IFN)-induced host STAT1 phosphorylation and nuclear translocation, thereby preventing the establishment of cellular antiviral state by blocking the IFN-alpha/beta pathway.Replicates the viral (+) and (-) RNA genome, and performs the capping of genomes in the cytoplasm. NS5 methylates viral RNA cap at guanine N-7 and ribose 2'-O positions. Besides its role in RNA genome replication, also prevents the establishment of cellular antiviral state by blocking the interferon-alpha/beta (IFN-alpha/beta) signaling pathway. Inhibits host TYK2 and STAT2 phosphorylation, thereby preventing activation of JAK-STAT signaling pathway.
Domains: FtsJ (PF01728), Flavi_DEAD (PF07652), Flavi_capsid (PF01003), Flavi_glycop_C (PF02832), Flavi_glycoprot (PF00869), Flavi_M (PF01004), Flavi_NS1 (PF00948), Flavi_NS2A (PF01005), Flavi_NS2B (PF01002), Flavi_NS4A (PF01350), Flavi_NS4B (PF01349), Flavi_NS5 (PF00972), Flavi_propep (PF01570), Peptidase_S7 (PF00949)

## Gene Ontology
Biological process: suppression by virus of host type I interferon-mediated signaling pathway; viral RNA genome replication; fusion of virus membrane with host endosome membrane; clathrin-dependent endocytosis of virus by host cell; induction by virus of host autophagy; pore formation by virus in membrane of host cell; suppression by virus of host MAVS activity; suppression by virus of host TYK2 activity; protein oligomerization; virion attachment to host cell; suppression by virus of host STAT2 activity
Cellular component: virion membrane; host cell nucleus; host cell endoplasmic reticulum membrane; integral to membrane; extracellular region; viral capsid; viral envelope; host cell mitochondrion; host cell perinuclear region of cytoplasm; integral to membrane of host cell
Molecular function: ion channel activity; serine-type endopeptidase activity; RNA-directed RNA polymerase activity; structural molecule activity; mRNA (nucleoside-2'-O-)-methyltransferase activity; mRNA (guanine-N7-)-methyltransferase activity; protein dimerization activity; nucleoside-triphosphatase activity; double-stranded RNA binding; RNA helicase activity; ATP binding; metal ion binding